nkx2.2a (ZFIN:ZDB-GENE-980526-403)
Organism: Danio rerio
Type: Gene Ontology causal activity model

Annotated activities:
- nkx2.2a acts causally upstream of or within motor neuron axon guidance [PMID 18176560]
- nkx2.2a acts causally upstream of or within Schwann cell development [PMID 18176560]
- nkx2.2a acts causally upstream of or within spinal cord oligodendrocyte cell differentiation [PMID 19737431]
- nkx2.2a acts causally upstream of or within spinal cord oligodendrocyte cell fate specification [PMID 19737431]
- nkx2.2a acts causally upstream of or within floor plate formation [PMID 17045256]
- nkx2.2a acts causally upstream of or within glial cell migration [PMID 18176560]
- nkx2.2a acts causally upstream of or within endocrine pancreas development [PMID 21750032]
- nkx2.2a acts causally upstream of or within floor plate development [PMID 18176560]
- nkx2.2a acts causally upstream of or within ventral spinal cord interneuron differentiation [PMID 20610488]